Single-Cell and Bulk RNASeq Profiling of COVID-19 Patients Reveal Immune and Inflammatory Mechanisms of Infection-Induced Organ Damage
Single-Cell and Bulk RNASeq Profiling of COVID-19 Patients Reveal Immune and Inflammatory Mechanisms of Infection-Induced Organ Damage. Alexandrea Bass, et al. Viruses. 2021 Dec;13(12):2418. PMC8706409, F9

Summary of the CREB signaling pathway. Key kinases such as PI3K were upregulated in more severe patients, leading to an increase in CREB-directed gene expression. Generated in Biorender.
